3-deoxy-D-manno-octulosonate biosynthesis in Burkholderia mallei (strain NCTC 10247)

Class: Carbohydrate biosynthesis

Sub-pathway: 3-deoxy-D-manno-octulosonate from D-ribulose 5-phosphate
Step 2 of 3: 2-dehydro-3-deoxyphosphooctonate aldolase, gene kdsA (BMA10247_1467), UniProt A3ML78, EC 2.5.1.55
  D-arabinose 5-phosphate + phosphoenolpyruvate + H2O = 3-deoxy-alpha-D-manno-2-octulosonate-8-phosphate + phosphate [RHEA:14053]
  Location: Cytoplasm
  Evidence for the pathway: by sequence model
